Organism: Mus musculus

Receptors in cell-cell communication lists:
Dsg2 (Desmoglein-2): listed by CellChatDB v2, ConnectomeDB2025, NicheNet v1; DESMOSOME signalling; cell-cell contact; inferred from the human pair; predicted; PMID 27298358
Dsg3 (Desmoglein-3): listed by CellChatDB v2, ConnectomeDB2025, LIANA mouse consensus; DESMOSOME signalling; cell-cell contact; inferred from the human pair; PMID 27298358
Dsg4 (Desmoglein-4): listed by CellChatDB v2, ConnectomeDB2025, LIANA mouse consensus; DESMOSOME signalling; cell-cell contact; inferred from the human pair; PMID 27298358
Dsg1a (Desmoglein-1-alpha): listed by ConnectomeDB2025, NicheNet v1; inferred from the human pair; predicted; PMID 27298358
Dlg1 (MAGUK scaffold protein DLG1): listed by NicheNet v1; predicted
Dsc1 (Desmocollin-1): listed by NicheNet v1; predicted
[this ligand] (Desmocollin-2): listed by ConnectomeDB2025; inferred from the human pair; PMID 21098030
Dsc3 (Desmocollin-3): listed by NicheNet v1; predicted
Dsg1c (Desmoglein-1-gamma): listed by CellChatDB v2; DESMOSOME signalling; cell-cell contact; PMID 27298358
Epha2 (Ephrin type-A receptor 2): listed by NicheNet v1; predicted
Epha7 (Ephrin type-A receptor 7): listed by NicheNet v1; predicted
Ephb4 (Ephrin type-B receptor 4): listed by NicheNet v1; predicted
Fzd5 (Frizzled-5): listed by NicheNet v1; predicted
Fzd6 (Frizzled-6): listed by NicheNet v1; predicted
Insr (Insulin receptor): listed by NicheNet v1; predicted
Lrp6 (Low-density lipoprotein receptor-related protein 6): listed by NicheNet v1; predicted
Lrp8 (Low-density lipoprotein receptor-related protein 8): listed by NicheNet v1; predicted
Lsr (Lipolysis-stimulated lipoprotein receptor): listed by NicheNet v1; predicted
Ptk7 (Inactive tyrosine-protein kinase 7): listed by NicheNet v1; predicted
Ror1 (Inactive tyrosine-protein kinase transmembrane receptor ROR1): listed by NicheNet v1; predicted
Ror2 (Tyrosine-protein kinase transmembrane receptor ROR2): listed by NicheNet v1; predicted
Ryk (Inactive tyrosine-protein kinase RYK): listed by NicheNet v1; predicted
Sec63 (Translocation protein SEC63 homolog): listed by NicheNet v1; predicted
Unc5b (Netrin receptor UNC5B): listed by NicheNet v1; predicted

Ligand: Dsc2
Protein name: Desmocollin-2